Regulator: DCTPP1 (dCTP pyrophosphatase 1)
Species: Homo sapiens
Database: CollecTRI2
Regulator class: other regulator or complex
Content: signed links from curated resources and from text mining of abstracts (ExTRI2); counts in brackets are statements of an increase or a decrease

Activated targets (1):
- ABCB1 (ATP binding cassette subfamily B member 1): SIGNOR (2 up, 0 down); PMID 27612427
